nitrate(in) = nitrate(out)
Rhea reaction RHEA:34923

Left side:
- nitrate (inside): CHEBI:17632; formula NO3, charge -1; SMILES O=[N+]([O-])[O-]
Right side:
- nitrate (outside): CHEBI:17632; formula NO3, charge -1; SMILES O=[N+]([O-])[O-]
Reaction SMILES (left to right): O=[N+]([O-])[O-]>>O=[N+]([O-])[O-]
Status: approved, transport across a membrane, chemically balanced.
Cross-references: Reactome R-HSA-432034.4; Reactome R-HSA-432036.5

Enzymes curated in Swiss-Prot (64 proteins, 13 organisms):
- Homo sapiens (Human): CLIC1, Chloride intracellular channel protein 1 (O00299; experimental; PMID:16339885); CLCN1, Chloride channel protein 1 (P35523; experimental; PMID:22641783, PMID:9122265, PMID:9565403); SLC1A4, Neutral amino acid transporter A (P43007; experimental; PMID:8910405); CLCN2, Chloride channel protein 2 (P51788; by similarity); CLCNKA, Chloride channel protein ClC-Ka (P51800; experimental; PMID:11734858, PMID:12111250); CLCNKB, Chloride channel protein ClC-Kb (P51801; experimental; PMID:11734858, PMID:12111250); CLDN17, Claudin-17 (P56750; experimental; PMID:22402829, PMID:26194246); CLDN10, Claudin-10 (P78369; experimental; PMID:19383724); AQP6, Aquaporin-6 (Q13520; by similarity); SLC1A5, Neutral amino acid transporter B(0) (Q15758; by similarity); SLC5A8, Sodium-coupled monocarboxylate transporter 1 (Q8N695; experimental; PMID:19864324); SLC26A7, Anion exchange transporter (Q8TE54; by similarity); PANX1, Pannexin-1 (Q96RD7; by similarity); CLCC1, Chloride channel CLIC-like protein 1 (Q96S66; by similarity); CLIC4, Chloride intracellular channel protein 4 (Q9Y696; by similarity)
- Mus musculus (Mouse): Slc1a4, Neutral amino acid transporter A (O35874; by similarity); Slc1a5, Neutral amino acid transporter B(0) (P51912; by similarity); Clcn1, Chloride channel protein 1 (Q64347; by similarity); Cldn17, Claudin-17 (Q8BXA6; by similarity); Slc5a8, Sodium-coupled monocarboxylate transporter 1 (Q8BYF6; by similarity); Aqp6, Aquaporin-6 (Q8C4A0; by similarity); Slc26a7, Anion exchange transporter (Q8R2Z3; experimental; PMID:15591059, PMID:24810589); Clcc1, Chloride channel CLIC-like protein 1 (Q99LI2; experimental; PMID:37142673); Panx1, Pannexin-1 (Q9JIP4; experimental; PMID:22311122); Clic4, Chloride intracellular channel protein 4 (Q9QYB1; by similarity); Clcn2, Chloride channel protein 2 (Q9R0A1; by similarity); Clcnkb, Chloride channel protein ClC-Kb (Q9WUB6; by similarity); Clcnka, Chloride channel protein ClC-Ka (Q9WUB7; experimental; PMID:23791703); Cldn10, Claudin-10 (Q9Z0S6; experimental; PMID:19383724); Clic1, Chloride intracellular channel protein 1 (Q9Z1Q5; by similarity)
- Rattus norvegicus (Rat): Slc1a5, Neutral amino acid transporter B(0) (D3ZJ25; experimental; PMID:10698697); Clcn1, Chloride channel protein 1 (P35524; experimental; PMID:9565403); Clcn2, Chloride channel protein 2 (P35525; experimental; PMID:22405205); Clcnkb, Chloride channel protein ClC-Kb (P51802; by similarity); Panx1, Pannexin-1 (P60570; by similarity); Clcnka, Chloride channel protein ClC-Ka (Q06393; by similarity); Clic1, Chloride intracellular channel protein 1 (Q6MG61; by similarity); Aqp6, Aquaporin-6 (Q9WTY0; curator inference; PMID:12177001); Clcc1, Chloride channel CLIC-like protein 1 (Q9WU61; by similarity); Clic4, Chloride intracellular channel protein 4 (Q9Z0W7; experimental; PMID:17453412)
- Bos taurus (Bovine): SLC1A4, Neutral amino acid transporter A (A2VDL4; by similarity); CLCC1, Chloride channel CLIC-like protein 1 (Q1LZF8; by similarity); CLIC1, Chloride intracellular channel protein 1 (Q5E9B7; by similarity); CLDN10, Claudin-10 (Q5E9L0; by similarity); SLC1A5, Neutral amino acid transporter B(0) (Q95JC7; by similarity); CLIC4, Chloride intracellular channel protein 4 (Q9XSA7; by similarity)
- Canis lupus familiaris (Dog) (Canis familiaris): CLCN1, Chloride channel protein 1 (Q9MZT1; by similarity)
- Cavia porcellus (Guinea pig): CLCN2, Chloride channel protein 2 (Q9WU45; by similarity)
- Danio rerio (Zebrafish) (Brachydanio rerio): slc5a8, Sodium-coupled monocarboxylate transporter 1 (Q3ZMH1; by similarity)
- Macaca fascicularis (Crab-eating macaque) (Cynomolgus monkey): SLC1A5, Neutral amino acid transporter B(0) (Q4R8W8; by similarity)
- Oryctolagus cuniculus (Rabbit): SLC1A5, Neutral amino acid transporter B(0) (O19105; by similarity); CLCN2, Chloride channel protein 2 (P51789; by similarity); CLCNKA, Chloride channel protein ClC-Ka (P51803; by similarity); CLCNKB, Chloride channel protein ClC-Kb (P51804; by similarity); SLC26A7, Anion exchange transporter (Q8HY59; by similarity); CLIC1, Chloride intracellular channel protein 1 (Q95MF9; by similarity)
- Pongo abelii (Sumatran orangutan) (Pongo pygmaeus abelii): CLDN10, Claudin-10 (Q5R8E5; by similarity); CLIC4, Chloride intracellular channel protein 4 (Q5R957; by similarity); SLC26A7, Anion exchange transporter (Q5RAL2; by similarity); PANX1, Pannexin-1 (Q5REE3; by similarity)
- Sus scrofa (Pig): CLDN17, Claudin-17 (C3VMW3; by similarity); CLIC1, Chloride intracellular channel protein 1 (Q29238; by similarity)
- Xenopus laevis (African clawed frog): slc5a8, Sodium-coupled monocarboxylate transporter 1 (Q7SYH5; by similarity)
- Xenopus tropicalis (Western clawed frog) (Silurana tropicalis): slc5a8, Sodium-coupled monocarboxylate transporter 1 (Q5BL81; by similarity)

Literature: PMID:8910405, PMID:15107471, PMID:15591059, PMID:10698697, PMID:19864324
